# cyclin-A
KEGG ortholog K06627
Symbol: CCNA

Pathways:
Cell cycle (map04110)
AMPK signaling pathway (map04152)
Cellular senescence (map04218)
Progesterone-mediated oocyte maturation (map04914)
Hepatitis B (map05161)
Human papillomavirus infection (map05165)
Human T-cell leukemia virus 1 infection (map05166)
Epstein-Barr virus infection (map05169)
Pathways in cancer (map05200)
Transcriptional misregulation in cancer (map05202)
Viral carcinogenesis (map05203)
Acute myeloid leukemia (map05221)

Functional classification:
KEGG Orthology (KO) > Brite Hierarchies > Protein families: genetic information processing > DNA replication proteins
KEGG Orthology (KO) > Brite Hierarchies > Protein families: genetic information processing > Chromosome and associated proteins
DNA replication proteins > Eukaryotic type > DNA Replication Initiation Factors > CDK (cyclin dependent kinase)
Chromosome and associated proteins > Eukaryotic type > Centrosome formation proteins > Cyclins

Genes in model organisms:
Homo sapiens (human): CCNA2, CCNA1
Mus musculus (house mouse): Ccna1, Ccna2
Drosophila melanogaster (fruit fly): CycA
Caenorhabditis elegans (nematode): cya-1
Arabidopsis thaliana (thale cress): CYCA2;3, CYCA1;1, CYCA3;2, CYCA3;3, CYCA3;4, CYCA1;2, CYCA2;4, CYC3B, CYCA2;1, CYCA3;1
Rattus norvegicus (rat): Ccna2, Ccna1
Danio rerio (zebrafish): ccna2, ccna1
Oryza sativa japonica (Japanese rice): 107276132, 107276291, 136354741, 4324285, 4324288, CYCA3-1, CYCA1-4, CYCA2-1, CYCA3-2, 9268829

References:
Yang R et al. Characterization of a second human cyclin A that is highly expressed in testis and in several leukemic cell lines. Cancer Res 57:913-20 (1997) PMID:9041194
Ferguson RL et al. The cyclin A centrosomal localization sequence recruits MCM5 and Orc1 to regulate centrosome reduplication. J Cell Sci 123:2743-9 (2010) doi:10.1242/jcs.073098
Yang R et al. Functions of cyclin A1 in the cell cycle and its interactions with transcription factor E2F-1 and the Rb family of proteins. Mol Cell Biol 19:2400-7 (1999) doi:10.1128/MCB.19.3.2400
Arsic N et al. A novel function for Cyclin A2: control of cell invasion via RhoA signaling. J Cell Biol 196:147-62 (2012) doi:10.1083/jcb.201102085
